Text mining of the figure suggests these Homo sapiens genes: ARHGEF12, DCN, ITGB1, EP300, CUL2, AR, GNG2, APC, FGFR3, ITGA2, LDLR, SMAD5, PTEN, LEF1, SMAD9, AHR, PSC, CAMKK2, YWHAZ, BRAF, PLCB4, FRMD6, NEO1, SERPINE1, WWTR1, CCND1, CAMK2D, DLG2, HOXD10, SDC2, AKT3, REST, SKIL, E2F1, PITX2, BAMBI, TCF7L2, BMP2, CXCL12, PLCB1, EFNB2, PPP3CC, TGFBR2, VEGFA, ATF2, BMPR2, CREB1, WNT3

Caption: Pathway enrichment for the ceRNA regulatory genes of the six putative m6A-circRNAs with higher expression in anagen skin tissue of cashmere goats in comparison to telogen. The pathway enrichment was conducted using the CluePedia (a built-in plugin in Cytoscape procedure (http://www.ici.upmc.fr/cluepedia/, 12 October 2021). the enriched pathways and their corresponding genes were visualized with the same color nodes.
Paper: Identification and Molecular Analysis of m6A-circRNAs from Cashmere Goat Reveal Their Integrated Regulatory Network and Putative Functions in Secondary Hair Follicle during Anagen Stage. Taiyu Hui, et al. Animals (Basel). 2022 Mar;12(6):694. PMC8944478, F6
Pathway figure: Identification and Molecular Analysis of m6A-circRNAs from Cashmere Goat Reveal Their Integrated Regulatory Network and Putative Functions in Secondary Hair Follicle during Anagen Stage
